DNA-binding protein HU (hupB, PA1804)

Organism: Pseudomonas aeruginosa PAO1
Location: Cytoplasmic
Specific function: DNA binding, DNA binding, bending